(S)-Malic acid = Fumaric acid + H2O ( Arginine and Proline metabolism )

Organism: Homo sapiens
Source: INOH (Pathway Commons 12) MI0020679

Steps:

1. Lyase process
Inputs: H2O + Fumaric acid
Outputs: (S)-Malic acid
Reversible.
Takes place in: cell
Catalyst: FH
Follows, from another pathway: L-Arginino-succinic acid = L-Arginine + Fumaric acid ( Arginine and Proline metabolism )

Genes (1): FH